cholesterol 7-desaturase
EC 1.14.19.21
Class: Oxidoreductases > Acting on paired donors, with incorporation or reduction of molecular oxygen > With oxidation of a pair of donors resulting in the reduction of O2 to two molecules of water
Systematic name: cholesterol,NAD(P)H:oxygen oxidoreductase (7,8 dehydrogenating)
Also called: nvd (gene name); daf-36 (gene name)

[Reaction]
* cholesterol + O2 + NAD(P)H + H+ = cholesta-5,7-dien-3beta-ol + NAD(P)+ + 2 H2O

[Reactions in KEGG]
* Cholesterol + Oxygen + NADH + H+ <=> 7-Dehydrocholesterol + NAD+ + 2 H2O (R11007)
* Cholesterol + Oxygen + NADPH + H+ <=> 7-Dehydrocholesterol + NADP+ + 2 H2O (R11008)

[Substrates]
* cholesterol; O2; NADH; NADPH; H+

[Products]
* cholesta-5,7-dien-3beta-ol; NAD+; NADP+; H2O

[Pathways]
* Insect hormone biosynthesis (map00981)
* Metabolic pathways (map01100)

[Comment]
* The enzyme, characterized from several organisms including the worm Caenorhabditis elegans, the fly Drosophila melanogaster, and the ciliate Tetrahymena thermophila, is a Rieske oxygenase. In insects it participates in the the biosythesis of ecdysteroid hormones. The electrons are transferred from NAD(P)H via an electron transfer chain likely to include ferredoxin reductase and ferredoxin. The enzyme differs from regular desaturases, such as EC 1.14.19.20, 7-sterol 5(6)-desaturase, which are cytochrome b5-dependent and contain the three His-boxes that are typical to most desaturases.

[Orthologs]
* cholesterol 7-desaturase (NVD, DAF36, K14938)

[History]
* EC 1.14.19.21 created 2015

[References]
* Yoshiyama-Yanagawa T et al. The conserved Rieske oxygenase DAF-36/Neverland is a novel cholesterol-metabolizing enzyme. J Biol Chem 286:25756-62 (2011) PMID:21632547
* Wollam J et al. The Rieske oxygenase DAF-36 functions as a cholesterol 7-desaturase in steroidogenic pathways governing longevity. Aging Cell 10:879-84 (2011) PMID:21749634
* Najle SR et al. The Sterol-C7 desaturase from the ciliate Tetrahymena thermophila is a Rieske Oxygenase, which is highly conserved in animals. Mol Biol Evol 30:1630-43 (2013) PMID:23603937
* Barry SM and Challis GL. Mechanism and Catalytic Diversity of Rieske Non-Heme Iron-Dependent Oxygenases. ACS Catal 3:2362–2370 (2013) PMID:24244885
